Reaction: sn-glycerol 3-phosphocholine + H2O = H(+) + glycerol 2-phosphate + choline
Mass and charge balanced.

The same reaction in each source database:
- BiGG: Choline C5H14NO + Glycerol 2-phosphate + H+ = Sn-Glycero-3-phosphocholine + H2O H2O
- VMH: Water + sn-Glycero-3-phosphocholine => h + Choline + Glycerol 2-phosphate

Names: Glycerophosphocholine Phosphodiesterase

Source identifiers: BiGG GPDDACHOL, VMH GPDDACHOL
MetaNetX MNXR157906
